Regulation of ornithine decarboxylase (ODC)
Signed pathway graph from Reactome. Organism: Homo sapiens.

ornithine decarboxylase holoenzyme activates or gives rise to (+) Putrescine
L-Ornithine activates or gives rise to (+) CO2; Putrescine
ODC:NQO1 complex is a complex of NQO1, ornithine decarboxylase holoenzyme
ODC:OAZ complex is a complex of ornithine decarboxylase holoenzyme, OAZ
OAZ is released or formed from 26S Proteasome, ODC:OAZ complex
AZIN1 bound OAZ:ODC complex is a complex of AZIN1, ODC:OAZ complex

Genes (2): AZIN1, NQO1